Level of organisation: Organ
Organ: nose
Component: process response to odorant (GO:1990834), object Nose (FMA:46472), action decreased
Upstream events: Increase, Cell death
Taxa (evidence): rodents (high), humans (high)
Life stages: All life stages (high)
Sex: Unspecific (high)

Name: Loss of olfactory function
Key event 2317, AOP-Wiki

Part of:
- Inhibition, cytochrome oxidase leads to Loss of olfactory function (AOP 574, as adverse outcome)

How it works:
Loss of olfactory function includes hyposomia (reduced sense of smell), anosomia (loss of odor perception), dysomia (distorted odor perception) or paralysis (temporary loss of odor perception) in humans (Stevenson 2010; Goyak and Lewis 2021). Olfactory systems have been conserved evolutionarily in mammals with similar cellular mechanisms and organizational strategies (for overview see Lledo et al. 2005). In brief, olfactory sensory neurons contain an odorant receptor for odor detection, from a G protein-coupled protein from a diversity of odor receptor genes. Activated olfactory neurons induce a neural signal to a region of the olfactory bulb where olfactory sensory neurons that express the same odorant receptor converge. The olfactory bulb is a brain structure that begins processing information from the neural impulses. Loss of olfactory function is generally due to inhibition of the activation of odorant receptors or inhibition of neural signalling.

How it is measured or detected:
Loss of olfactory function can be detected clinically in humans via odor testing. In laboratory mammals, loss of olfactory function is often detected in behavioral studies in which laboratory mammals lose the ability to avoid odors or detect food.

Taxonomic applicability:
Life Stage: Applies to all life stages after development of the nose.
Sex: Applies to both males and females.
Taxonomic: Primarily studied in humans and laboratory rodents. Plausible for most mammals due to similar nose architecture. Olfaction is important across the animal kingdom, with evolutionarily conserved olfactory receptor genes, receptor cell morphology, and intracellular signalling pathways (Ache and Young 2005).

References:
Ache, B.W. and Young, J.M. 2005. Olfaction: Diverse Species, Conserved Principles. Neuron 48: 417–430.
Goyak, K.O. and Lewis, R.J. 2021. Application of adverse outcome pathway networks to integrate mechanistic data informing the choice of a point of departure for hydrogen sulfide exposure limits. Critical Reviews in Toxicology 51(3): 193-208.
Lledo, P.-M., Gheusi, G., and Vincent, J.D. 2005. Information Processing in the Mammalian Olfactory System. Physiological Reviews 85: 281-317.
Stevenson, R.J. 2010. An initial evaluation of the functions of human olfaction. Chemical Senses. 35(1): 3–20.